Deoxy-ADP (cpd29979) in ModelSEED biochemistry

Formed in:
- ADP + ReThio <=> H2O + Deoxy-ADP + ThioS (rxn34060, EC 1.17.4.1)
Consumed in:
- ATP + Deoxy-ADP <=> ADP + dATP (rxn34062, EC 2.7.4.6)